# chloride
Type: small molecule
Organism: Homo sapiens
Identifier: CHEBI:17996

Curated causal relations that act on it:
SLC12A1 (Solute carrier family 12 member 1) up-regulates the quantity of chloride (small molecule) by phosphorylation.
  Evidence (PMID 21613606): Eukaryotic cells regulate their volume in the long term through the coordinated function of the Na+-coupled chloride (NKCC1/2 and NCC) and K+-coupled chloride (KCC1–4) cotransporters, which encompass two branches of the SLC12 The K+-Cl− cotransporters move chloride outside the cell, are inhibited by phosphorylation, and are activated by dephosphorylation. In contrast, the Na+-K+-2Cl− cotransporters introduce chloride into the cell, are inhibited by dephosphorylation, and are activated by phosphorylation gene family of solute transporters (12).

SLC12A2 (Solute carrier family 12 member 2) up-regulates the quantity of chloride (small molecule) by phosphorylation.
  Evidence (PMID 21613606): Eukaryotic cells regulate their volume in the long term through the coordinated function of the Na+-coupled chloride (NKCC1/2 and NCC) and K+-coupled chloride (KCC1–4) cotransporters, which encompass two branches of the SLC12 The K+-Cl− cotransporters move chloride outside the cell, are inhibited by phosphorylation, and are activated by dephosphorylation. In contrast, the Na+-K+-2Cl− cotransporters introduce chloride into the cell, are inhibited by dephosphorylation, and are activated by phosphorylation gene family of solute transporters (12).

SLC12A3 (Solute carrier family 12 member 3) up-regulates the quantity of chloride (small molecule) by phosphorylation.
  Evidence (PMID 21613606): Eukaryotic cells regulate their volume in the long term through the coordinated function of the Na+-coupled chloride (NKCC1/2 and NCC) and K+-coupled chloride (KCC1–4) cotransporters, which encompass two branches of the SLC12 The K+-Cl− cotransporters move chloride outside the cell, are inhibited by phosphorylation, and are activated by dephosphorylation. In contrast, the Na+-K+-2Cl− cotransporters introduce chloride into the cell, are inhibited by dephosphorylation, and are activated by phosphorylation gene family of solute transporters (12).

GABA-A (protein family: GABRP, GABRD, GABRA1, GABRB1, GABRG2, GABRR1, GABRB3, GABRR2, GABRA5, GABRA3, GABRA2, GABRB2, GABRA4, GABRE, GABRA6, GABRG1, GABRG3, GABRQ) up-regulates the quantity of chloride (small molecule) by relocalization.
  Evidence (PMID 18790874; Homo sapiens): GABAA receptors (GABAA-Rs) are the major inhibitory receptors in the central nervous system (CNS).  Mammalian GABAA-Rs are all anion-selective channels. Increased chloride permeability generally reduces neuronal excitability (inhibition)

GABA-A (a1-b1-g2) receptor (complex: GABRA1, GABRB1, GABRG2) up-regulates the quantity of chloride (small molecule) by relocalization.
  Evidence (PMID 18790874; Homo sapiens; brain): GABAA receptors (GABAA-Rs) are the major inhibitory receptors in the central nervous system (CNS).  Mammalian GABAA-Rs are all anion-selective channels. Increased chloride permeability generally reduces neuronal excitability (inhibition)

GABA-A (a2-b1-g2) receptor (complex: GABRB1, GABRG2, GABRA2) up-regulates the quantity of chloride (small molecule) by relocalization.
  Evidence (PMID 18790874; Homo sapiens; brain): GABAA receptors (GABAA-Rs) are the major inhibitory receptors in the central nervous system (CNS).  Mammalian GABAA-Rs are all anion-selective channels. Increased chloride permeability generally reduces neuronal excitability (inhibition)

GABA-A (a3-b1-g2) receptor (complex: GABRB1, GABRG2, GABRA3) up-regulates the quantity of chloride (small molecule) by relocalization.
  Evidence (PMID 18790874; Homo sapiens; brain): GABAA receptors (GABAA-Rs) are the major inhibitory receptors in the central nervous system (CNS).  Mammalian GABAA-Rs are all anion-selective channels. Increased chloride permeability generally reduces neuronal excitability (inhibition)

GABA-A (a4-b1-g2) receptor (complex: GABRB1, GABRG2, GABRA4) up-regulates the quantity of chloride (small molecule) by relocalization.
  Evidence (PMID 18790874; Homo sapiens; brain): GABAA receptors (GABAA-Rs) are the major inhibitory receptors in the central nervous system (CNS).  Mammalian GABAA-Rs are all anion-selective channels. Increased chloride permeability generally reduces neuronal excitability (inhibition)

GABA-A (a4-b2-d) receptor (complex: GABRD, GABRB2, GABRA4) up-regulates the quantity of chloride (small molecule) by relocalization.
  Evidence (PMID 18790874; Homo sapiens; brain): GABAA receptors (GABAA-Rs) are the major inhibitory receptors in the central nervous system (CNS).  Mammalian GABAA-Rs are all anion-selective channels. Increased chloride permeability generally reduces neuronal excitability (inhibition)

GABA-A (a4-b3-d) receptor (complex: GABRD, GABRB3, GABRA4) up-regulates the quantity of chloride (small molecule) by relocalization.
  Evidence (PMID 18790874; Homo sapiens; brain): GABAA receptors (GABAA-Rs) are the major inhibitory receptors in the central nervous system (CNS).  Mammalian GABAA-Rs are all anion-selective channels. Increased chloride permeability generally reduces neuronal excitability (inhibition)

GABA-A (a5-b1-g2) receptor (complex: GABRB1, GABRG2, GABRA5) up-regulates the quantity of chloride (small molecule) by relocalization.
  Evidence (PMID 18790874; Homo sapiens; brain): GABAA receptors (GABAA-Rs) are the major inhibitory receptors in the central nervous system (CNS).  Mammalian GABAA-Rs are all anion-selective channels. Increased chloride permeability generally reduces neuronal excitability (inhibition)

GABA-A (a6-b1-g2) receptor (complex: GABRB1, GABRG2, GABRA6) up-regulates the quantity of chloride (small molecule) by relocalization.
  Evidence (PMID 18790874; Homo sapiens; brain): GABAA receptors (GABAA-Rs) are the major inhibitory receptors in the central nervous system (CNS).  Mammalian GABAA-Rs are all anion-selective channels. Increased chloride permeability generally reduces neuronal excitability (inhibition)

GABA-A (a6-b2-d) receptor (complex: GABRD, GABRB2, GABRA6) up-regulates the quantity of chloride (small molecule) by relocalization.
  Evidence (PMID 18790874; Homo sapiens; brain): GABAA receptors (GABAA-Rs) are the major inhibitory receptors in the central nervous system (CNS).  Mammalian GABAA-Rs are all anion-selective channels. Increased chloride permeability generally reduces neuronal excitability (inhibition)

GABA-A (a6-b3-d) receptor (complex: GABRD, GABRB3, GABRA6) up-regulates the quantity of chloride (small molecule) by relocalization.
  Evidence (PMID 18790874; Homo sapiens; brain): GABAA receptors (GABAA-Rs) are the major inhibitory receptors in the central nervous system (CNS).  Mammalian GABAA-Rs are all anion-selective channels. Increased chloride permeability generally reduces neuronal excitability (inhibition)

GlyR (protein family: GLRA3, GLRA1, GLRA2, GLRB) up-regulates the quantity of chloride (small molecule) by relocalization.
  Evidence (PMID 18721822; Homo sapiens): The glycine receptor chloride channel (GlyR), a member of the pentameric Cys-loop ion channel receptor family, mediates inhibitory neurotransmission in the spinal cord, brainstem and retina.

SLC12A2 (Solute carrier family 12 member 2) up-regulates the quantity of chloride (small molecule) by relocalization.
  Evidence (PMID 26951057; Homo sapiens): As shown in Fig. 2, the intracellular Cl− concentration is regulated mainly by two cation-chloride cotransporters, NKCC1 and KCC2 [32]. NKCC1 imports Cl− whereas KCC2 extrudes intracellular Cl−.

CLCN3 (H(+)/Cl(-) exchange transporter 3) down-regulates the quantity of chloride (small molecule) by relocalization.
  Evidence (PMID 29845874; Homo sapiens): ClC-3 is a strongly outwardly rectifying, electrogenic 2Cl/H exchanger with biophysical properties that closely resemble those of its close homologues ClC-4 and ClC-5

CLCN4 (H(+)/Cl(-) exchange transporter 4) down-regulates the quantity of chloride (small molecule) by relocalization.
  Evidence (PMID 28972156; Homo sapiens): ClC-3 and ClC-4 are two closely related intracellular chloride/proton exchangers that co-exist in neurons, glia, muscle, heart, and epithelial cells. ClC-4 is an intracellular Cl-/H+ exchanger that is highly expressed in the brain and whose dysfunction has been linked to intellectual disability and epilepsy. ClC-4 is retained in the endoplasmic reticulum (ER) upon overexpression in HEK293T cells.

SLC12A4 (Solute carrier family 12 member 4) down-regulates the quantity of chloride (small molecule) by relocalization.
  Evidence (PMID 21613606): Eukaryotic cells regulate their volume in the long term through the coordinated function of the Na+-coupled chloride (NKCC1/2 and NCC) and K+-coupled chloride (KCC1–4) cotransporters, which encompass two branches of the SLC12 The K+-Cl− cotransporters move chloride outside the cell, are inhibited by phosphorylation, and are activated by dephosphorylation. In contrast, the Na+-K+-2Cl− cotransporters introduce chloride into the cell, are inhibited by dephosphorylation, and are activated by phosphorylation gene family of solute transporters (12).

SLC12A5 (Solute carrier family 12 member 5) down-regulates the activity of chloride (small molecule) by relocalization.
  Evidence (PMID 26951057; Homo sapiens): As shown in Fig. 2, the intracellular Cl− concentration is regulated mainly by two cation-chloride cotransporters, NKCC1 and KCC2 [32]. NKCC1 imports Cl− whereas KCC2 extrudes intracellular Cl−.

SLC12A5 (Solute carrier family 12 member 5) down-regulates the quantity of chloride (small molecule) by relocalization.
  Evidence (PMID 21613606): Eukaryotic cells regulate their volume in the long term through the coordinated function of the Na+-coupled chloride (NKCC1/2 and NCC) and K+-coupled chloride (KCC1–4) cotransporters, which encompass two branches of the SLC12 The K+-Cl− cotransporters move chloride outside the cell, are inhibited by phosphorylation, and are activated by dephosphorylation. In contrast, the Na+-K+-2Cl− cotransporters introduce chloride into the cell, are inhibited by dephosphorylation, and are activated by phosphorylation gene family of solute transporters (12).

SLC12A6 (Solute carrier family 12 member 6) down-regulates the quantity of chloride (small molecule) by relocalization.
  Evidence (PMID 21613606): Eukaryotic cells regulate their volume in the long term through the coordinated function of the Na+-coupled chloride (NKCC1/2 and NCC) and K+-coupled chloride (KCC1–4) cotransporters, which encompass two branches of the SLC12 The K+-Cl− cotransporters move chloride outside the cell, are inhibited by phosphorylation, and are activated by dephosphorylation. In contrast, the Na+-K+-2Cl− cotransporters introduce chloride into the cell, are inhibited by dephosphorylation, and are activated by phosphorylation gene family of solute transporters (12).

SLC12A7 (Solute carrier family 12 member 7) down-regulates the quantity of chloride (small molecule) by relocalization.
  Evidence (PMID 21613606): Eukaryotic cells regulate their volume in the long term through the coordinated function of the Na+-coupled chloride (NKCC1/2 and NCC) and K+-coupled chloride (KCC1–4) cotransporters, which encompass two branches of the SLC12 The K+-Cl− cotransporters move chloride outside the cell, are inhibited by phosphorylation, and are activated by dephosphorylation. In contrast, the Na+-K+-2Cl− cotransporters introduce chloride into the cell, are inhibited by dephosphorylation, and are activated by phosphorylation gene family of solute transporters (12).

SLC4A10 (Sodium-driven chloride bicarbonate exchanger) down-regulates the quantity of chloride (small molecule) by relocalization.
  Evidence (PMID 23056253; Homo sapiens): The sodium-driven chloride bicarbonate exchanger NCBE (Slc4a10), a member of the SLC4 family of bicarbonate transporters, uses the transmembrane gradient of sodium to drive cellular net uptake of bicarbonate and to extrude chloride, thereby modulating both intracellular pH (pH(i)) and chloride concentration ([Cl(-)](i)) in neurons.